Proposed model of Kar4 action in the pheromone response
Role of Transcription Factor Kar4 in Regulating Downstream Events in the Saccharomyces cerevisiae Pheromone Response Pathway . Ron Lahav, et al. Mol Cell Biol. 2007 Feb;27(3):818-829. PMC1800688, F8

(A) Proposed model of Kar4 action in the pheromone response. During the pheromone response, cytoplasmic Fus3 (Fus3-C) enters the nucleus (Fus3-N), where it phosphorylates Far1 and Dig1 and Dig2, leading to cell cycle arrest, and the activation of Ste12, which in turn induces the early pheromone response genes. Ste12 also induces the expression of the pheromone-specific short form of Kar4, which begins to accumulate in the cell. After sufficient Kar4 has accumulated, it facilitates Ste12 binding to the promoter regions of genes involved in functions required late in the pheromone response. (B) Representation of the feed-forward loop. The diagram was modified from that of Mangan and Alon (). Coherent type I feed forward loop (AND gate logic) in which transcription factor X is represented by Ste12 and transcription factor Y is represented by Kar4 and the target gene, Z, is represented by KAR3. The inducer of X and Y is pheromone, although other inducers of Kar4 are possible. This type of feed-forward loop is suggested to act as a persistence detector where only persistent stimulus of both X and Y will lead to activation of Z (). (C) Incoherent type I feed-forward loop (AND gate logic) in which X is represented by Ste12, Y is represented by Kar4, and Z is represented by CIS3. This type of feed-forward loop is characterized by the combined induction of X and Y by a stimulus (pheromone) in order to cause Z to be repressed by Y.

Automatic matches of the figure's words to Homo sapiens gene names (unchecked): PRM2
